Compound: Leukotriene F4
KEGG compound C06462
Also called: LTF4

Properties
Formula: C28H44N2O8S
Exact mass: 568.2818
Mol weight: 568.72

Reactions
Leukotriene E4 + L-Glutamate <=> Leukotriene F4 + H2O (R05207, EC 2.3.2.-)

Pathways
Arachidonic acid metabolism (map00590)
Metabolic pathways (map01100)

Classification
Compounds with biological roles > Lipids > Eicosanoids > Leukotrienes
Lipids > FA  Fatty acyls > FA03 Eicosanoids > FA0302 Leukotrienes

Cross-references
PubChem: 8694
LIPIDMAPS: LMFA03020009
NIKKAJI: J314.102K
